Organism: Enterobacteriales
Source: RegPrecise 3
Regulator type: Transcription factor
Regulation mode: repressor
Genomes: Erwinia carotovora subsp. atroseptica SCRI1043 (9 genes); Klebsiella pneumoniae subsp. pneumoniae MGH 78578 (9 genes); Citrobacter koseri ATCC BAA-895 (5 genes); Serratia proteamaculans 568 (6 genes); Enterobacter sp. 638 (11 genes); Escherichia coli str. K-12 substr. MG1655 (3 genes); Erwinia amylovora ATCC 49946 (6 genes)
Most common sites: TTGTGGAACCGGTTTCCTAT, ATAGGAAACCGGTTCCACAA, ATATGCAACCGGTTTCATAT, ATGGAAAACGGTTTCCATAT, ATGGGTAACCGGTTCCACAT, ATGTGGAACCGGTTACCCAT

Regulated gene orthologs, most conserved first:
- ascG (Transcriptional repressor of arbutine, salicine, cellibiose utilization, LacI family): 7 of 7 genomes (ECA4436, KPN_03050, CKO_04069, Spro_0577, Ent638_3187, b2714, EAM_2929)
- ascF (PTS system, arbutin-, cellobiose-, and salicin-specific IIBC component (EC 2.7.1.69)): 6 of 7 genomes (ECA2165, KPN_03051, CKO_04070, Spro_0576, Ent638_3188, b2715)
- ascB (6-phospho-beta-glucosidase ascB (EC 3.2.1.86)): 6 of 7 genomes (ECA2166, KPN_03052, CKO_04071, Spro_0575, Ent638_3189, b2716)
- bglF (PTS system, beta-glucoside-specific IIC component (EC 2.7.1.69)): 4 of 7 genomes (ECA4434, Spro_4223, Ent638_0526, EAM_2931)
- celB (PTS system, cellobiose-specific IIC component (EC 2.7.1.69)): 3 of 7 genomes (ECA2488, KPN_04055, Ent638_0037)
- bglE (PTS system, beta-glucoside-specific IIB component (EC 2.7.1.69)): 3 of 7 genomes (ECA4435, Spro_4224, EAM_2930)
- bglG (PTS system, beta-glucoside-specific IIA component (EC 2.7.1.69)): 3 of 7 genomes (ECA4433, Spro_4222, EAM_2932)
- celA2 (PTS system, cellobiose-specific IIB component (EC 2.7.1.69)): 3 of 7 genomes (KPN_04369, CKO_02999, Ent638_0200)
- celC2 (PTS system, cellobiose-specific IIA component (EC 2.7.1.69)): 3 of 7 genomes (KPN_04368, CKO_03000, Ent638_0199)
- bglA (6-phospho-beta-glucosidase (EC 3.2.1.86)): 2 of 7 genomes (ECA4432, EAM_2933)
- celA (PTS system, cellobiose-specific IIB component (EC 2.7.1.69)): 2 of 7 genomes (KPN_04054, Ent638_0038)
- celC (PTS system, cellobiose-specific IIA component (EC 2.7.1.69)): 2 of 7 genomes (KPN_04056, Ent638_0035)
- bglP (putative outer membrane porin for beta-glucoside utilization): 2 of 7 genomes (KPN_04057, Ent638_0034)
- bglB (Beta-glucosidase (EC 3.2.1.21)): 1 of 7 genomes (Ent638_0036)

Regulog: AscG - Enterobacteriales
Biological process: Beta-glucosides utilization; Cellobiose utilization
Effector: Cellobiose-6-phosphate; Beta-glucoside-6-phosphate
Regulator family: LacI
